A KEGG ortholog group

Pathways
* Two-component system (map02020)

This ortholog is multidrug efflux pump.
KEGG ortholog K18322
Symbol: smeB
